(3R,9Z,12Z,15Z,18Z)-3-hydroxytetracosa-9,12,15,18-tetraenoyl-CoA (cpd35611) in ModelSEED biochemistry

formula C45H70N7O18P3S, charge -4, mass 1122.065; SMILES CCCCC/C=C\C/C=C\C/C=C\C/C=C\CCCCC[C@@H](O)CC(=O)SCCNC(=O)CCNC(=O)[C@H](O)C(C)(C)COP(=O)([O-])OP(=O)([O-])OC[C@H]1O[C@@H](n2cnc3c(N)ncnc32)[C@H](O)[C@@H]1OP(=O)([O-])[O-]; InChIKey DMYSJGJJPTXMAW-JJKILJMSSA-J

Synonyms: (3R)-hydroxy-(9Z,12Z,15Z,18Z)-tetracosatetraenoyl-CoA; (3R,9Z,12Z,15Z,18Z)-3-hydroxytetracosatetraenoyl-CoA; (3R,9Z,12Z,15Z,18Z)-3-hydroxytetracosatetraenoyl-coenzyme A(4-); (R)-3-OH-C24:4(n-6)-CoA(4-); (R)-3-hydroxy-(9Z,12Z,15Z,18Z)-tetracosatetraenoyl-CoA(4-); (R)-3-hydroxy-(9Z,12Z,15Z,18Z)-tetracosatetraenoyl-coenzyme A(4-); 3'-phosphonatoadenosine 5'-{3-[(3R)-3-hydroxy-4-({3-[(2-{[(3R,9Z,12Z,15Z,18Z)-3-hydroxytetracosa-9,12,15,18-tetraenoyl]sulfanyl}ethyl)amino]-3-oxopropyl}amino)-2,2-dimethyl-4-oxobutyl] diphosphate}; D-3-hydroxy-(9Z,12Z,15Z,18Z)-tetracosatetraenoyl-CoA(4-)

MetaCyc CPD-18489; ChEBI 76417

Consumed in:
- (3R,9Z,12Z,15Z,18Z)-3-hydroxytetracosa-9,12,15,18-tetraenoyl-CoA <=> H2O + (2E,9Z,12Z,15Z,18Z)-tetracosa-2,9,12,15,18-pentaenoyl-CoA (rxn45044)
- NADP + (3R,9Z,12Z,15Z,18Z)-3-hydroxytetracosa-9,12,15,18-tetraenoyl-CoA <=> NADPH + H+ + (9Z,12Z,15Z,18Z)-3-oxotetracosa-9,12,15,18-tetraenoyl-CoA (rxn47176)